2-thioxo1,3-thiazolidine-4-carboxylate (cpd26628) in ModelSEED biochemistry

formula C4H3NO2S2, charge -2, mass 163.0; SMILES O=C([O-])C1CSC(=S)[N-]1; InChIKey HIQVNGSFLUGIEN-UHFFFAOYSA-L

Synonyms: 2-thioxo1,3-thiazolidine-4-carboxylic acid; raphanusamate; raphanusamic acid

MetaCyc CPDQT-331

Formed in:
- 2 H2O + 4-methoxy-3-indolylmethylisothiocyanate-glutathione <=> L-Glutamate + Glycine + 2-thioxo1,3-thiazolidine-4-carboxylate + 4-methoxy-3-indolylmethylamine (rxn27086)
- 2 H2O + indol-3-ylmethylisothiocyanate-glutathione <=> L-Glutamate + Glycine + 3-aminomethylindole + 2-thioxo1,3-thiazolidine-4-carboxylate (rxn27088)
- indol-3-ylmethylisothiocyanate-L-cysteine => 3-aminomethylindole + 2-thioxo1,3-thiazolidine-4-carboxylate (rxn44183)